Fatty acid metabolism in an organism that the file does not name
Subsystem of OptFlux repository model iVW583, a genome-scale metabolic model of an organism that the file does not name. It holds 71 reactions and 12 genes.

- GLUTCOA => CO2 + CROTONOYLCOA in the cytoplasm. glutaryl-CoA dehydrogenase (EC 1.3.99.7), encoded by Contig1568.orf3.
- ACCOA + C040COA <=> COA + OC060COA in the cytoplasm. acetyl-CoA acetyltransferase (EC 2.3.1.16), encoded by Contig1642.orf4.
- NADH + OC060COA <=> HC060COA + NAD in the cytoplasm. 3-hydroxyacyl-CoA dehydrogenase (EC 1.1.1.35), encoded by Contig1046.orf3.
- ACCOA + C040COA <=> COA + OC060COA in the cytoplasm. acetyl-CoA acetyltransferase (EC 2.3.1.16), encoded by Contig1046.orf2.
- ACCOA + C040COA <=> COA + OC060COA in the cytoplasm. acetyl-CoA acetyltransferase (EC 2.3.1.16), encoded by Contig1323.orf1.
- ACCOA + C040COA <=> COA + OC060COA in the cytoplasm. acetyl-CoA acetyltransferase (EC 2.3.1.16), encoded by Contig1551.orf3.
- ACCOA + C040COA <=> COA + OC060COA in the cytoplasm. acetyl-CoA acetyltransferase (EC 2.3.1.16), encoded by Contig1790.orf2.
- ACCOA + C040COA <=> COA + OC060COA in the cytoplasm. acetyl-CoA acetyltransferase (EC 2.3.1.16), encoded by Contig2036.orf5.
- ACCOA + C040COA <=> COA + OC060COA in the cytoplasm. acetyl-CoA acetyltransferase (EC 2.3.1.16), encoded by Contig2123.orf15.
- ACCOA + C040COA <=> COA + OC060COA in the cytoplasm. acetyl-CoA acetyltransferase (EC 2.3.1.16), encoded by Contig2124.orf2.
- ACCOA + C040COA <=> COA + OC060COA in the cytoplasm. acetyl-CoA acetyltransferase (EC 2.3.1.16), encoded by Contig2144.orf14.
- ACCOA + C060COA <=> COA + OC080COA in the cytoplasm. acetyl-CoA acetyltransferase (EC 2.3.1.16), encoded by Contig1642.orf4.
- NADH + OC080COA <=> HC080COA + NAD in the cytoplasm. 3-hydroxyacyl-CoA dehydrogenase (EC 1.1.1.35), encoded by Contig1046.orf3.
- ACCOA + C060COA <=> COA + OC080COA in the cytoplasm. acetyl-CoA acetyltransferase (EC 2.3.1.16), encoded by Contig1046.orf2.
- ACCOA + C060COA <=> COA + OC080COA in the cytoplasm. acetyl-CoA acetyltransferase (EC 2.3.1.16), encoded by Contig1323.orf1.
- ACCOA + C060COA <=> COA + OC080COA in the cytoplasm. acetyl-CoA acetyltransferase (EC 2.3.1.16), encoded by Contig1551.orf3.
- ACCOA + C060COA <=> COA + OC080COA in the cytoplasm. acetyl-CoA acetyltransferase (EC 2.3.1.16), encoded by Contig1790.orf2.
- ACCOA + C060COA <=> COA + OC080COA in the cytoplasm. acetyl-CoA acetyltransferase (EC 2.3.1.16), encoded by Contig2036.orf5.
- ACCOA + C060COA <=> COA + OC080COA in the cytoplasm. acetyl-CoA acetyltransferase (EC 2.3.1.16), encoded by Contig2123.orf15.
- ACCOA + C060COA <=> COA + OC080COA in the cytoplasm. acetyl-CoA acetyltransferase (EC 2.3.1.16), encoded by Contig2124.orf2.
- ACCOA + C060COA <=> COA + OC080COA in the cytoplasm. acetyl-CoA acetyltransferase (EC 2.3.1.16), encoded by Contig2144.orf14.
- ACCOA + C080COA <=> COA + OC100COA in the cytoplasm. acetyl-CoA acetyltransferase (EC 2.3.1.16), encoded by Contig1642.orf4.
- NADH + OC100COA <=> HC100COA + NAD in the cytoplasm. 3-hydroxyacyl-CoA dehydrogenase (EC 1.1.1.35), encoded by Contig1046.orf3.
- ACCOA + C080COA <=> COA + OC100COA in the cytoplasm. acetyl-CoA acetyltransferase (EC 2.3.1.16), encoded by Contig1046.orf2.
- ACCOA + C080COA <=> COA + OC100COA in the cytoplasm. acetyl-CoA acetyltransferase (EC 2.3.1.16), encoded by Contig1323.orf1.
- ACCOA + C080COA <=> COA + OC100COA in the cytoplasm. acetyl-CoA acetyltransferase (EC 2.3.1.16), encoded by Contig1551.orf3.
- ACCOA + C080COA <=> COA + OC100COA in the cytoplasm. acetyl-CoA acetyltransferase (EC 2.3.1.16), encoded by Contig1790.orf2.
- ACCOA + C080COA <=> COA + OC100COA in the cytoplasm. acetyl-CoA acetyltransferase (EC 2.3.1.16), encoded by Contig2036.orf5.
- ACCOA + C080COA <=> COA + OC100COA in the cytoplasm. acetyl-CoA acetyltransferase (EC 2.3.1.16), encoded by Contig2123.orf15.
- ACCOA + C080COA <=> COA + OC100COA in the cytoplasm. acetyl-CoA acetyltransferase (EC 2.3.1.16), encoded by Contig2124.orf2.
- ACCOA + C080COA <=> COA + OC100COA in the cytoplasm. acetyl-CoA acetyltransferase (EC 2.3.1.16), encoded by Contig2144.orf14.
- ACCOA + C100COA <=> COA + OC120COA in the cytoplasm. acetyl-CoA acetyltransferase (EC 2.3.1.16), encoded by Contig1642.orf4.
- NADH + OC120COA <=> HC120COA + NAD in the cytoplasm. 3-hydroxyacyl-CoA dehydrogenase (EC 1.1.1.35), encoded by Contig1046.orf3.
- ACCOA + C100COA <=> COA + OC120COA in the cytoplasm. acetyl-CoA acetyltransferase (EC 2.3.1.16), encoded by Contig1046.orf2.
- ACCOA + C100COA <=> COA + OC120COA in the cytoplasm. acetyl-CoA acetyltransferase (EC 2.3.1.16), encoded by Contig1323.orf1.
- ACCOA + C100COA <=> COA + OC120COA in the cytoplasm. acetyl-CoA acetyltransferase (EC 2.3.1.16), encoded by Contig1551.orf3.
- ACCOA + C100COA <=> COA + OC120COA in the cytoplasm. acetyl-CoA acetyltransferase (EC 2.3.1.16), encoded by Contig1790.orf2.
- ACCOA + C100COA <=> COA + OC120COA in the cytoplasm. acetyl-CoA acetyltransferase (EC 2.3.1.16), encoded by Contig2036.orf5.
- ACCOA + C100COA <=> COA + OC120COA in the cytoplasm. acetyl-CoA acetyltransferase (EC 2.3.1.16), encoded by Contig2123.orf15.
- ACCOA + C100COA <=> COA + OC120COA in the cytoplasm. acetyl-CoA acetyltransferase (EC 2.3.1.16), encoded by Contig2124.orf2.
- ACCOA + C100COA <=> COA + OC120COA in the cytoplasm. acetyl-CoA acetyltransferase (EC 2.3.1.16), encoded by Contig2144.orf14.
- ACCOA + C120COA <=> COA + OC140COA in the cytoplasm. acetyl-CoA acetyltransferase (EC 2.3.1.16), encoded by Contig1642.orf4.
- NADH + OC140COA <=> HC140COA + NAD in the cytoplasm. 3-hydroxyacyl-CoA dehydrogenase (EC 1.1.1.35), encoded by Contig1046.orf3.
- ACCOA + C120COA <=> COA + OC140COA in the cytoplasm. acetyl-CoA acetyltransferase (EC 2.3.1.16), encoded by Contig1046.orf2.
- ACCOA + C120COA <=> COA + OC140COA in the cytoplasm. acetyl-CoA acetyltransferase (EC 2.3.1.16), encoded by Contig1323.orf1.
- ACCOA + C120COA <=> COA + OC140COA in the cytoplasm. acetyl-CoA acetyltransferase (EC 2.3.1.16), encoded by Contig1551.orf3.
- ACCOA + C120COA <=> COA + OC140COA in the cytoplasm. acetyl-CoA acetyltransferase (EC 2.3.1.16), encoded by Contig1790.orf2.
- ACCOA + C120COA <=> COA + OC140COA in the cytoplasm. acetyl-CoA acetyltransferase (EC 2.3.1.16), encoded by Contig2036.orf5.
- ACCOA + C120COA <=> COA + OC140COA in the cytoplasm. acetyl-CoA acetyltransferase (EC 2.3.1.16), encoded by Contig2123.orf15.
- ACCOA + C120COA <=> COA + OC140COA in the cytoplasm. acetyl-CoA acetyltransferase (EC 2.3.1.16), encoded by Contig2124.orf2.
- ACCOA + C120COA <=> COA + OC140COA in the cytoplasm. acetyl-CoA acetyltransferase (EC 2.3.1.16), encoded by Contig2144.orf14.
- ACCOA + TCOA <=> COA + OC160COA in the cytoplasm. acetyl-CoA acetyltransferase (EC 2.3.1.16), encoded by Contig1642.orf4.
- NADH + OC160COA <=> HC160COA + NAD in the cytoplasm. 3-hydroxyacyl-CoA dehydrogenase (EC 1.1.1.35), encoded by Contig1046.orf3.
- ACCOA + TCOA <=> COA + OC160COA in the cytoplasm. acetyl-CoA acetyltransferase (EC 2.3.1.16), encoded by Contig1046.orf2.
- ACCOA + TCOA <=> COA + OC160COA in the cytoplasm. acetyl-CoA acetyltransferase (EC 2.3.1.16), encoded by Contig1323.orf1.
- ACCOA + TCOA <=> COA + OC160COA in the cytoplasm. acetyl-CoA acetyltransferase (EC 2.3.1.16), encoded by Contig1551.orf3.
- ACCOA + TCOA <=> COA + OC160COA in the cytoplasm. acetyl-CoA acetyltransferase (EC 2.3.1.16), encoded by Contig1790.orf2.
- ACCOA + TCOA <=> COA + OC160COA in the cytoplasm. acetyl-CoA acetyltransferase (EC 2.3.1.16), encoded by Contig2036.orf5.
- ACCOA + TCOA <=> COA + OC160COA in the cytoplasm. acetyl-CoA acetyltransferase (EC 2.3.1.16), encoded by Contig2123.orf15.
- ACCOA + TCOA <=> COA + OC160COA in the cytoplasm. acetyl-CoA acetyltransferase (EC 2.3.1.16), encoded by Contig2124.orf2.
- ACCOA + TCOA <=> COA + OC160COA in the cytoplasm. acetyl-CoA acetyltransferase (EC 2.3.1.16), encoded by Contig2144.orf14.
- 2 ACCOA <=> AACCOA + COA in the cytoplasm. acetyl-CoA acetyltransferase (EC 2.3.1.16), encoded by Contig1642.orf4.
- 2 ACCOA <=> AACCOA + COA in the cytoplasm. acetyl-CoA acetyltransferase (EC 2.3.1.16), encoded by Contig1046.orf2.
- 2 ACCOA <=> AACCOA + COA in the cytoplasm. acetyl-CoA acetyltransferase (EC 2.3.1.16), encoded by Contig1323.orf1.
- 2 ACCOA <=> AACCOA + COA in the cytoplasm. acetyl-CoA acetyltransferase (EC 2.3.1.16), encoded by Contig1551.orf3.
- 2 ACCOA <=> AACCOA + COA in the cytoplasm. acetyl-CoA acetyltransferase (EC 2.3.1.16), encoded by Contig1790.orf2.
- 2 ACCOA <=> AACCOA + COA in the cytoplasm. acetyl-CoA acetyltransferase (EC 2.3.1.16), encoded by Contig2036.orf5.
- 2 ACCOA <=> AACCOA + COA in the cytoplasm. acetyl-CoA acetyltransferase (EC 2.3.1.16), encoded by Contig2123.orf15.
- 2 ACCOA <=> AACCOA + COA in the cytoplasm. acetyl-CoA acetyltransferase (EC 2.3.1.16), encoded by Contig2124.orf2.
- 2 ACCOA <=> AACCOA + COA in the cytoplasm. acetyl-CoA acetyltransferase (EC 2.3.1.16), encoded by Contig2144.orf14.
- RHCAPRYLOYLCOA <=> SHCAPRYLOYLCOA in the cytoplasm. 3-hydroxybutyryl-CoA epimerase (EC 5.1.2.3), encoded by Contig1903.orf9.

Genes: Contig1568.orf3, Contig1642.orf4, Contig1046.orf3, Contig1903.orf9, Contig1046.orf2, Contig1323.orf1, Contig1551.orf3, Contig1790.orf2, Contig2036.orf5, Contig2123.orf15, Contig2124.orf2, Contig2144.orf14